MNXR121345: reaction in the MetaNetX namespace

Reaction: di-trans,octa-cis-undecaprenyl diphosphate + di-trans,octa-cis-undecaprenyl phosphate + [(4-D-Ala)-(2-GlcNAc)-Rib-ol-P]n-Gro-P-Gro-P-beta-D-ManNAc-(1->4)-alpha-D-GlcNAc-P-peptidoglycan = MurNAc-L-Ala-D-isoglutaminyl-L-Lys-(N(6)-penta-Gly)-D-Ala-D-Ala-diphospho-di-trans,octa-cis-undecaprenyl-GlcNAc + polyisoprenyl-poly(ribitol phosphate) teichoic acid (S. aureus) + H2O
Not balanced or not checked.
Compounds:
- di-trans,octa-cis-undecaprenyl diphosphate (MNXM1364683; chebi:58405), C55H89O7P2, charge -3, SMILES CC(C)=CCC/C(C)=C/CC/C(C)=C/CC/C(C)=C\CC/C(C)=C\CC/C(C)=C\CC/C(C)=C\CC/C(C)=C\CC/C(C)=C\CC/C(C)=C\CC/C(C)=C\COP(=O)([O-])OP(=O)([O-])[O-]
- di-trans,octa-cis-undecaprenyl phosphate (MNXM1372532; chebi:60392), C55H89O4P, charge -2, SMILES CC(C)=CCC/C(C)=C/CC/C(C)=C/CC/C(C)=C\CC/C(C)=C\CC/C(C)=C\CC/C(C)=C\CC/C(C)=C\CC/C(C)=C\CC/C(C)=C\CC/C(C)=C\COP(=O)([O-])[O-]
- [(4-D-Ala)-(2-GlcNAc)-Rib-ol-P]n-Gro-P-Gro-P-beta-D-ManNAc-(1->4)-alpha-D-GlcNAc-P-peptidoglycan (MNXM166814; metacycM:Rbo-P-Teichoic-aureus-peptidoglycan), C100H171N19O71P5*, charge -4, SMILES [*]C[C@H](OC(=O)[C@@H](C)[NH3+])[C@H](O)[C@@H](COP(=O)([O-])OC[C@H](O)[C@H](O)[C@@H](COP(=O)([O-])OC[C@@H](O)COP(=O)([O-])OC[C@@H](O)COP(=O)([O-])O[C@H]1[C@H](O)[C@H](NC(C)=O)[C@H](OC2[C@@H](CO)O[C@H](OP(=O)([O-])OC[C@H]3O[C@H](O)[C@H](NC(C)=O)[C@@H](O[C@H](C)C(=O)N[C@@H](C)C(=O)N[C@H](CCC(=O)N[C@@H](CCCCNC(=O)CNC(=O)CNC(=O)CNC(=O)CNC(=O)C[NH3+])C(=O)N[C@H](C)C(=O)N[C@H](C)C(=O)[O-])C(N)=O)[C@@H]3O[C@@H]3O[C@H](CO)[C@@H](O)[C@H](O)[C@H]3NC(C)=O)[C@H](NC(C)=O)[C@H]2O)O[C@@H]1CO)O[C@H]1O[C@H](CO)[C@@H](O)[C@H](O)[C@H]1NC(C)=O)O[C@@H]1O[C@H](CO)[C@@H](O)[C@H](O)[C@H]1NC(C)=O
- MurNAc-L-Ala-D-isoglutaminyl-L-Lys-(N(6)-penta-Gly)-D-Ala-D-Ala-diphospho-di-trans,octa-cis-undecaprenyl-GlcNAc (MNXM1370669; chebi:62236), C104H170N14O30P2, charge -2, SMILES CC(=O)N[C@H]1[C@H](O[C@H]2[C@H](O[C@H](C)C(=O)N[C@@H](C)C(=O)N[C@H](CCC(=O)N[C@@H](CCCCNC(=O)CNC(=O)CNC(=O)CNC(=O)CNC(=O)C[NH3+])C(=O)N[C@H](C)C(=O)N[C@H](C)C(=O)[O-])C(N)=O)[C@@H](NC(C)=O)[C@@H](OP(=O)([O-])OP(=O)([O-])OC/C=C(/C)CC/C=C(/C)CC/C=C(/C)CC/C=C(/C)CC/C=C(/C)CC/C=C(/C)CC/C=C(/C)CC/C=C(/C)CC/C=C(\C)CC/C=C(\C)CCC=C(C)C)O[C@@H]2CO)O[C@H](CO)[C@@H](O)[C@@H]1O
- polyisoprenyl-poly(ribitol phosphate) teichoic acid (S. aureus) (MNXM163886; metacycM:CPD-19305), C106H179N5O51P6*, charge -5, SMILES [*]C[C@H](OC(=O)[C@@H](C)[NH3+])[C@H](O)[C@@H](COP(=O)([O-])OC[C@H](O)[C@H](O)[C@@H](COP(=O)([O-])OC[C@@H](O)COP(=O)([O-])OC[C@@H](O)COP(=O)([O-])O[C@H]1[C@H](O)[C@H](NC(C)=O)[C@H](OC2[C@@H](CO)O[C@H](OP(=O)([O-])OP(=O)([O-])OC/C=C(/C)CC/C=C(/C)CC/C=C(/C)CC/C=C(/C)CC/C=C(/C)CC/C=C(/C)CC/C=C(/C)CC/C=C(/C)CC/C=C(\C)CC/C=C(\C)CCC=C(C)C)[C@H](NC(C)=O)[C@H]2O)O[C@@H]1CO)O[C@H]1O[C@H](CO)[C@@H](O)[C@H](O)[C@H]1NC(C)=O)O[C@@H]1O[C@H](CO)[C@@H](O)[C@H](O)[C@H]1NC(C)=O
- H2O (WATER; mnx:WATER), H2O, charge 0, SMILES [H]O[H]
EC numbers: 2.7.8.M1

The same reaction in each source database:
- MetaCyc RXN-18027: polyisoprenyl-poly(ribitol phosphate) teichoic acid (S. aureus) + Und-PP-[beta-D-GlcNAc-(1->4)]-MurNAc-L-Ala-gamma-D-iGln-(6-N-Gly5)-L-Lys-D-Ala-D-Ala + H2O => [(4-D-Ala)-(2-GlcNAc)-Rib-ol-P]n-Gro-P-Gro-P-beta-D-ManNAc-(1->4)-alpha-D-GlcNAc-P-peptidoglycan + di-trans,octa-cis-undecaprenyl phosphate + di-trans,octa-cis-undecaprenyl diphosphate + 2 H+
- ModelSEED rxn47076: H2O + GlcNAc-(1->4)-MurNAc(oyl-L-Ala-gamma-D-Glu-L-Lys-(Gly)5-D-Ala-D-Ala)-diphosphoundecaprenol + CPD-19305 = H+ + Bactoprenyl diphosphate + di-trans,poly-cis-Undecaprenyl phosphate + Rbo-P-Teichoic-aureus-peptidoglycan
